SynGO synapse annotation of Vps18
Organism: Rattus norvegicus
Type: Gene Ontology causal activity model
Rationale: From Results section: "syntaxin 1A and nSec-1/Munc18-a were efficiently co-immunoprecipitated with anti-Vps11 antibody but not by normal rabbit IgG negative controls. This interaction is specific to the syntaxin 1A and nSec-1/Munc18-a, because other core components in the neuron specific membrane fusion, such as SNAP-25 and VAMP2, did not interact (Fig. 1A). To further confirm this interaction, we performed GST-pull down assays using rat brain homogenates. The endogenous mammalian Class C Vps protein complex was efficiently retained by GST-syntaxin 1A and GST-nSec-1/Munc18-a (Fig. 1B, lane 2 and lane 5), but not GST, GST-SNAP-25, or GST-VAMP2, respectively." "Synaptosomal fractions were prepared from adult rat cortex [18,19]. The distribution profile of mammalian Class C Vps proteins was almost identical to those of syntaxin 1A, nSec-1/Munc18-a, and synaptophysin, which are found in fractions containing synaptic cytosolic and vesicular proteins" "Using primary hippocampal neuronal cultures, mammalian Class C Vps proteins also co-localized with synapsin 1-positive processes and punctate synapses (Supplemental Fig. 2)." 22/2/2018 Pim - The data in the paper do not definitively place VPS18 in the presynapse (SV enrichment in Fig.1 might). However, In Fig.5 a role in the presynapse in SV ecocytsis is demonstrated. So, I agree to 'presynapse (GO:0098793)' based on the weak evidence.. Experimental description: From M&M section: "For immunoprecipitation, rat brain homogenates were lysed in modified RIPA buffer." "Primary hippocampal neuronal cultures were prepared from neonatal rat pus (Sprague-Dawley)"
Gene products: Vps18

Annotated activities:
1. activity of Vps18 [cell fractionation, cell-based assay, direct assay, immunodetection assay, qualitative western immunoblotting, wide-field fluorescence microscopy: PMID 17027648]
   occurs in: presynapse (part of hippocampal formation) [PMID 17027648]